Text mining of the figure suggests these Homo sapiens genes: MICE, ARSA, GALC

Caption: Top panel: In normal testes, Sertoli cells degrade SGG in phagocytosed residual bodies and apoptotic TGC remnants to GG, and then to PPG by lysosomal ARSA and GALC, respectively Note that in Sertoli cells of wild type animals, phagocytosed apoptotic germ cells or remnants thereof are not evident indicating the rapid pace of their degradation by lysosomal enzymes. Likewise, late residual bodies disappear in due time. PPG produced from the SGG degradation pathway may be shuttled to developing pachytene spermatocytes (pSc) for new SGG synthesis, although pSc themselves would also have the ability to synthesize PPG de novo. See box for the SGG degradation and synthesis pathways. Bottom left panel: In 5-month old Arsa knockout mice, SGG is accumulated in Sertoli cells due to the lack of ARSA, although these higher levels of intracellular SGG have not yet reached the cytotoxic threshold. With no PPG produced in Sertoli cells for recycling, pSc would likely have to increase the de novo synthesis of PPG, and therefore the amounts of SGG in TGCs of these knockout mice are the same as those in age-matched wild type males. Bottom right panel: In 8-month old Arsa null mice, the much higher levels of accumulated SGG exert cytotoxicity to Sertoli cells, which then become smaller in size with their nuclei (N) displaced to be on top of the basement membrane. Sertoli cells in these aging Arsa null mice presumably are much less functional having reduced support for the development of TGCs. pSc in turn synthesize PPG at reduced rates and the subsequent levels of SGG in TGCs in these knockout mice are only 50% of the corresponding wild type levels. Also, the shaping of the elongated spermatid head, as regulated by Sertoli cells, is aberrant, resulting in production of sperm with abnormal morphology. BTB: blood-testis barrier, Ly: lysosome, Rb: residual body, SG: spermatogonium, lSc: leptotene spermatocyte, RS: round spermatid, ES: elongated spermatid. Adapted from Xu et al. [].
Paper: Properties, metabolism and roles of sulfogalactosylglycerolipid in male reproduction. Nongnuj Tanphaichitr, et al. Prog Lipid Res. 2018 Oct;72:18-41. PMC6239905, Figure 12
Pathway figure: Metabolisms of SGG in seminiferous tubules: interrelationship between testicular germ cells and Sertoli cells
